H3-4 (Homo sapiens): relations recorded in Comparative Toxicogenomics Database
Gene-to-gene relations here were derived automatically, often by joining two papers through a shared chemical. They need not mean that one gene acts on the other.

H3-4 has its state changed by AHCY [PMID 17698632, 18487201]; ALDH1A1 [PMID 15959780, 27793605]; ALDH1A2 [PMID 10862743, 12547725, 15959780, 16166285, 16368932, 16818722 and 4 more]; ALDH1A3 [PMID 15959780, 16207763, 16836633, 17473173, 17526768, 18831967 and 1 more]; CES1 [PMID 15657354, 15959780, 18499340]; CYP26A1 [PMID 15959780, 18059332]; CYP26B1 [PMID 15959780, 29379198]; DDC [PMID 11445284, 17698632]; GH1 [PMID 17311540, 17324600, 17698632]; HCAR2 [PMID 15959780, 16386710]; HCAR3 [PMID 15959780, 16386710]; HMOX1 [PMID 15959780, 21660147]; IL1B; KDM3A; MAPK8 [PMID 16179969]; MTHFR [PMID 7647779, 17698632, 19646848]; PPARG [PMID 15959780]; PTGDS [PMID 15959780, 16386710]; PTGS1 [PMID 15959780, 16386710]; RDH10 [PMID 15959780, 16982809]; SDR16C5 [PMID 15959780, 27793605]; SELENBP1 [PMID 15964820, 29255262]; SLC28A1 [PMID 17698632, 19139132].
H3-4 is affected by 17beta-estradiol [PMID 31614463]; 2,3,7,8-tetrachlorodibenzodioxine [PMID 15964790, 17468514, 29704546]; 2-(2-amino-3-methoxyphenyl)chromen-4-one [PMID 18377872]; 4-(N-nitrosomethylamino)-1-(3-pyridyl)butan-1-one [PMID 19038236]; 5-aza-2'-deoxycytidine [PMID 15657354, 15959780, 18069755, 18291368, 18676679, 19030781 and 2 more]; 5-azacytidine [PMID 17698632]; 9-cis-retinoic acid [PMID 15964820]; Arsenic [PMID 21385672]; Arsenic Trioxide [PMID 12388546]; CGP 52608 [PMID 28238834]; Copper [PMID 24690739]; FREE Fe [PMID 16603237, 21385672]; Iron [PMID 16603237, 21385672]; N-methyl-4-phenylpyridinium [PMID 24675778]; PhIP [PMID 17468514]; Polyamines analog [PMID 17463086, 19934284]; aflatoxin B1 [PMID 27153756]; all-trans-retinoic acid [PMID 15959780, 16613989]; anthra[1,9-cd]pyrazol-6(2H)-one [PMID 16179969]; benzo[a]pyrene [PMID 17468514, 33044785]; berberine [PMID 27311644]; biguanides [PMID 17463086]; biphenyl-4-amine [PMID 17468514]; butyric acid [PMID 14576182]; dimethyl sulfoxide [PMID 15964820].
H3-4 is affected by disodium selenite [PMID 18676679]; disulfiram [PMID 24690739]; entinostat [PMID 15059916, 34665271]; genistein [PMID 19221000]; homocysteine [PMID 17698632]; methylarsonous acid; mocetinostat [PMID 19215824]; nickel atom [PMID 16648469, 21385672]; nickel dichloride [PMID 16522665, 19371620]; nickel sulfate [PMID 19371620]; panobinostat [PMID 19215824]; potassium chromate [PMID 19371620]; quercetin [PMID 18377872]; quizartinib [PMID 34665271]; romidepsin [PMID 16006969, 34665271]; silicon dioxide [PMID 25895662]; sodium arsenite [PMID 12547826, 19371620]; sunitinib [PMID 31533062]; tert-butyl hydroperoxide [PMID 27509014]; trichostatin A [PMID 15959780, 16740727, 17330857, 17431121, 17502362, 17698632 and 4 more]; valproic acid [PMID 14576182, 19030781, 19924110, 29154799]; vorinostat [PMID 17431121].
H3-4 is in a complex with CCNA1; GSTP1; MGMT; PTEN; RARB; RORA; TGM2.